The mechanism by which CaHA/PLGA activates ADSCs
PMC12794520

Candidate Homo sapiens genes, from OCR of the figure and alias matching: SMAD3, SMAD2, SMAD4
